Organism: Pseudomonas aeruginosa PAO1
General function: single-species biofilm formation, amyloid fibril formation, pathogenesis

Protein: FapC (fapC, PA1954)